Curated chemical-gene interactions, Comparative Toxicogenomics Database
Organism: Rattus norvegicus

The compound results in increased activity of protein:
- Casp3, Casp8, Casp9 (PMID 27255387)

Effects on cell and tissue processes:
- the compound results in increased activation of cysteine-type endopeptidase activity involved in apoptotic process, in Hepatocytes (PMID 27255387)
- the compound results in increased reactive nitrogen species metabolic process, in Hepatocytes (PMID 27255387)

Compound: methylone (MeSH C400939)
